Drug: Imdatifan (USAN/INN)
KEGG drug D13003

Properties
Formula: C18H9F6NO2
Exact mass: 385.0537
Mol weight: 385.26

Efficacy
Antineoplastic, Hypoxia-inducible factor-2 alpha inhibitor

Targets
HIF2A (EPAS1)

Pathways of the targets
Pathways in cancer (hsa05200)
Renal cell carcinoma (hsa05211)

Class
Antineoplastic
DG03327  Hypoxia-inducible factor-2 alpha inhibitor

Classification
Drug groups > Antineoplastic > DG03327  Hypoxia-inducible factor-2 alpha inhibitor
Target-based classification of drugs > Not elsewhere classified > Genetic information processing > Transcription factor > HIF2A (EPAS1)

Comment
Treatment of clear renal cell carcinoma

Cross-references
CAS: 2511247-29-1
PubChem: 504099519
